NUP153 (Homo sapiens): relations recorded in PhosphoSitePlus

NUP153 has its phosphorylation controlled by CHEK1 [PMID 18669648, 19276368, 20736484, 21712546, 21851590, 21857030 and 8 more]; MAPK1 [PMID 15302935, 16964243, 18220336, 18669648, 19276368, 19413330 and 43 more]; MAPK3 [PMID 15302935, 16964243, 18220336, 18669648, 19276368, 19413330 and 43 more].